cytoplasmic polyadenylation element-binding protein
KEGG ortholog K02602
Symbol: CPEB, ORB

Pathways:
  Oocyte meiosis (map04114)
  Dorso-ventral axis formation (map04320)
  Progesterone-mediated oocyte maturation (map04914)

Functional classification:
  KEGG Orthology (KO) > Brite Hierarchies > Protein families: genetic information processing > Messenger RNA biogenesis
  Messenger RNA biogenesis > Eukaryotic type > mRNA surveillance and transport factors > Transport factors > eIF4F and regulatory proteins
  Messenger RNA biogenesis > Eukaryotic type > mRNA surveillance and transport factors > Factors involved in mRNA localization > Trans-acting binding proteins
  Messenger RNA biogenesis > Eukaryotic type > mRNA surveillance and transport factors > mRNA cycle factors > P-body specific factors

Genes in model organisms:
  Homo sapiens (human): CPEB2, CPEB3, CPEB1, CPEB4
  Mus musculus (house mouse): Cpeb1, Cpeb3, Cpeb2, Cpeb4
  Drosophila melanogaster (fruit fly): orb, orb2
  Caenorhabditis elegans (nematode): cpb-3, cpb-2, cpb-1, fog-1
  Rattus norvegicus (rat): Cpeb1, Cpeb4, Cpeb3, Cpeb2
  Danio rerio (zebrafish): cpeb3, cpeb2, cpeb4b, cpeb1b, cpeb4a, cpeb1a

References:
  Lin CL et al. The nuclear experience of CPEB: implications for RNA processing and translational control. RNA 16:338-48 (2010) doi:10.1261/rna.1779810
  Hodgman R et al. CPEB phosphorylation and cytoplasmic polyadenylation are catalyzed by the kinase IAK1/Eg2 in maturing mouse oocytes. Development 128:2815-22 (2001)
